A biosynthetic gene cluster
Organism: Hypomyces subiculosus (NCBI taxon 193393)
Biosynthetic class: PKS
Locus: EU520417.1
Annotation: completeness unknown, quality questionable.

Genes, in cluster order
- Hpm1 (ACD39751.1; 502 aa, - strand): cytochrome P450. predicted role: biosynthetic, additional; domains p450
- hpm2 (ACD39752.1; 212 aa, + strand): glutathione-S-transferase. predicted role: biosynthetic, additional; domains GST_N_3, GST_C
- hpm3 (ACD39753.1; 2049 aa, - strand): non-reducing polyketide synthase. predicted role: biosynthetic; domain order SAT - PKS_KS(Iterative-KS) - PKS_AT - PT - ACP
- hpm4 (ACD39754.1; 534 aa, + strand): hypothetical protein
- hpm5 (ACD39755.1; 398 aa, + strand): O-methyltransferase. predicted role: biosynthetic, additional
- hpm6 (ACD39756.1; 564 aa, + strand): major facilitator superfamily transporter. predicted role: transport
- hpm7 (ACD39757.1; 602 aa, + strand): flavin-dependent monooxygenase. predicted role: biosynthetic, additional; domains Pyr_redox_2
- hpm8 (ACD39758.1; 2349 aa, + strand): reducing polyketide synthase. predicted role: biosynthetic; domain order PKS_KS(Iterative-KS) - PKS_AT - PKS_DH - PKS_ER - PKS_KR - PKS_PP
- hpm9 (ACD39759.1; 628 aa, + strand): alcohol oxidase. predicted role: biosynthetic, additional

References: PMID 18567690, doi:10.7554/eLife.00712, doi:10.7554/elife.00712, doi:10.1002/cmdc.200700128, doi:10.1039/b610344h

This cluster makes hypothemycin (MIBiG BGC0000076).

Compounds
- hypothemycin: C19H22O8, 378.1315 Da; SMILES CC1C/C=C\C(=O)C2C(O2)CC([C@H](C3=CC(=CC(=C3C(=O)O1)O)OC)O)O; bioactivity: Antiparasitic, Enzyme inhibition, Cytotoxicity; structure evidence: Other (Cell viability assay in Trypanosoma brucei measuring parasite density after 24 h treatment; in vitro kinase assay for CDXG kinases.) [doi:10.7554/eLife.00712]; database ids pubchem:6474405, npatlas:NPA020311